Equation: O-phospho-L-seryl-[protein] + H2O = L-seryl-[protein] + phosphate
Left side:
- O-phospho-L-seryl-[protein]: GENERIC:11604; reactive part O-phospho-L-serine residue (CHEBI:83421)
- H2O [water]: CHEBI:15377; formula H2O, charge 0; SMILES O
Right side:
- L-seryl-[protein]: GENERIC:9863; reactive part L-serine residue (CHEBI:29999)
- phosphate [hydrogenphosphate]: CHEBI:43474; formula HO4P, charge -2; SMILES O=P([O-])([O-])O
Reaction SMILES (left to right): *N[C@@H](COP(=O)([O-])[O-])C(*)=O.[H]O[H]>>*N[C@@H](CO)C(*)=O.O=P([O-])([O-])O
Status: approved, chemically balanced.
General form of 3 reaction(s):
- O-phospho-L-seryl-[pyruvate dehydrogenase E1 alpha subunit] + H2O = L-seryl-[pyruvate dehydrogenase E1 alpha subunit] + phosphate (RHEA:12669)
- O-phospho-L-seryl-[myosin light chain] + H2O = L-seryl-[myosin light chain] + phosphate (RHEA:12849)
- O-phospho-L-seryl-[3-methyl-2-oxobutanoate dehydrogenase] + H2O = L-seryl-[3-methyl-2-oxobutanoate dehydrogenase] + phosphate (RHEA:77247)

Enzymes curated in Swiss-Prot (780 proteins, 117 organisms):
- Arabidopsis thaliana (Mouse-ear cress): CPL5 (F4JCB2; experimental; PMID:21231936); At5g26760 (F4K1B1); ABI2 (O04719; experimental; PMID:11882947); PP2A5 (O04951); At2g34740 (O64583); At2g30170 (O64730); At1g09160 (O80492); At2g30020 (O80871); PPC4-2 (O81716); PP2C63 (O81760; by similarity); PLL1 (O82302); At4g32950 (O82637); TOPP7 (O82733; experimental; PMID:21222654); TOPP8 (O82734; experimental; PMID:21222654); TOPP1 (P30366; experimental; PMID:21222654); KAPP (P46014); TOPP2 (P48482; experimental; PMID:21222654); TOPP3 (P48483; experimental; PMID:21222654); TOPP4 (P48484; experimental; PMID:21222654); TOPP5 (P48485; experimental; PMID:21222654); TOPP6 (P48486; experimental; PMID:21222654); PPX2 (P48528); PPX1 (P48529); PP2A4 (P48578); ABI1 (P49597; experimental; PMID:10645425, PMID:8898906, PMID:9537523); PP2CA (P49598); PPH1 (P49599; physiological direction left-to-right; experimental; PMID:20126264); PP2C27 (P93006; by sequence model); CPL4 (Q00IB6); PP2A2 (Q07098); PP2A1 (Q07099); PP2A3 (Q07100); PP2C42 (Q0V7V2; by similarity); PPC6-7 (Q0WRB2); At3g62260 (Q3EAF9); At5g24940 (Q4PSE8); PP2C67 (Q501F9; by similarity); PP2C64 (Q5PNS9; by similarity); CPL2 (Q5YDB5; experimental; PMID:15388846); CPL1 (Q5YDB6; experimental; PMID:12149434); PTPMT2 (Q6NKR2; by similarity); At5g01700 (Q6NKS1); PHS1 (Q75QN6); At3g06270 (Q7XJ53); PP2C68 (Q84JD5; by similarity); PAPP5 (Q84XU2); At4g03415 (Q8GY60); At1g78200 (Q8L7I4); BSL1 (Q8L7U5); At5g10740 (Q8LAY8); CPL3 (Q8LL04; experimental; PMID:12149434); POL (Q8RWN7); At1g07160 (Q8RX37); WIN2 (Q8RXV3); At1g79630 (Q8RXZ4); At1g43900 (Q8VZN9); At4g06599 (Q8W3M6; by similarity); At4g33500 (Q93V88); At3g63340 (Q93YS2); At4g28400 (Q93YW5); At2g40860/At2g40870 (Q940A2); At5g53140 (Q94AT1); PP2C6 (Q94CL8; by similarity); AHK4 (Q9C5U0); HAB1 (Q9CAJ0); At5g36250 (Q9FG61); SAG113 (Q9FIF5; by sequence model); PP2C79 (Q9FKX4; by similarity); AHG1 (Q9FLI3); PP7 (Q9FN02); At1g47380 (Q9FX08); At1g67820 (Q9FXE4); At3g15260 (Q9LDA7); FYPP3 (Q9LHE7; physiological direction left-to-right; experimental; PMID:22715043); PP2C38 (Q9LHJ9; experimental; PMID:27494702); At1g22280 (Q9LME4); At1g18030 (Q9LMT1); At1g48040 (Q9LNF4); MAIL3 (Q9LNG5); HAB2 (Q9LNP9); AIP1 (Q9LNW3; physiological direction left-to-right; curator inference); PLL5 (Q9LQN6); PPC6-6 (Q9LR65); BSU1 (Q9LR78; experimental; PMID:14977918); At3g16800 (Q9LRZ4); At3g16560 (Q9LUS8); At3g17250 (Q9LUU7); At5g66720 (Q9LVQ8); PLL2 (Q9LZ86); At3g63320 (Q9M1V8); DSPTP1B (Q9M8K7); PPC6-1 (Q9M8R7); At1g68410 (Q9M9C6); TOPP9 (Q9M9W3; experimental; PMID:21222654); At3g05640 (Q9M9W9); At1g34750 (Q9S9Z7); At1g16220 (Q9SA22); At3g51470 (Q9SD02); PP2C46 (Q9SD12; by similarity); BSL3 (Q9SHS7); PPC3-1.2 (Q9SIU8); BSL2 (Q9SJF0); At2g20050/At2g20040 (Q9SL76); At2g25620 (Q9SLA1); PLL3 (Q9SR24); At4g08260 (Q9SUF4); At4g16580 (Q9SUK9); FYPP1 (Q9SX52; physiological direction left-to-right; experimental; PMID:22715043); At4g31860 (Q9SZ53); At4g11040 (Q9T010); PP2C5 (Q9XEE8); At5g26010 (Q9XGZ9); PTPMT1 (Q9ZQP1; by similarity); DSPTP1 (Q9ZR37); PLL4 (Q9ZV25); At2g29380 (Q9ZW21)
- Aspergillus flavus (strain ATCC 200026 / FGSC A1120 / IAM 13836 / NRRL 3357 / JCM 12722 / SRRC 167): ptc2 (A0A7U2MSD6; physiological direction left-to-right; experimental; PMID:37754565); ptc1 (B8NLZ3; physiological direction left-to-right; experimental; PMID:37754565)
- Bos taurus (Bovine): PPM1L (A5PJZ2); PPP4C (A6H772; by similarity); RPAP2 (F6RRD7; by similarity); PPM1A (O62829); PPM1B (O62830); DUSP29 (P0C591; by similarity); PPP3CA (P48452; experimental; PMID:1328240, PMID:15967565, PMID:16411749, PMID:1715244); PPP1CC (P61287; by similarity); PPP2CA (P67774; by similarity); PPM1G (P79126; physiological direction left-to-right; by sequence model); DUSP10 (Q0IID7; by similarity); ILKAP (Q0IIF0); PPP2CB (Q0P594; physiological direction left-to-right; by similarity); SSU72 (Q17QI2); DUSP26 (Q17QJ3); DUSP14 (Q17QM8); CTDNEP1 (Q1RMV9); DUSP6 (Q2KJ36); UBLCP1 (Q2KJD7; by similarity); PPM1K (Q2PC20; physiological direction left-to-right; by similarity); PPP1CB (Q3SWW9; by similarity); PPP1CA (Q3T0E7; by similarity); PDXP (Q3ZBF9; physiological direction left-to-right; experimental; PMID:15580268); CPPED1 (Q58DC0); DUSP18 (Q5BIP9; by similarity)
- Caenorhabditis elegans: pef-1 (G5EBX9; by sequence model); daf-18 (G5EE01; by similarity); let-92 (G5EGK8; by sequence model); gsp-3 (O02658; by sequence model); rpap-2 (P30641); C06A1.3 (P48458); C23G10.1 (P48459; by similarity); C27B7.6 (P48460); gsp-2 (P48727; curator inference; PMID:30921322); fem-2 (P49594; experimental; PMID:11559703, PMID:23760267, PMID:8824590); ppm-1.G (P49595; physiological direction left-to-right; by sequence model); ppm-2 (P49596); gsp-4 (P91420; by sequence model); pgam-5 (Q09422; by similarity); pph-6 (Q09496; by similarity); phlp-2 (Q09564; by similarity); tax-6 (Q0G819; experimental; PMID:12221132, PMID:16481400, PMID:22300764, PMID:23805378); ppm-1.A (Q19775; by sequence model); cnep-1 (Q20432); ssup-72 (Q22453; experimental; PMID:26588990); gsp-1 (Q27497; by similarity); scpl-1 (Q8T3G2; curator inference; PMID:18337465); fcp-1 (Q95QG8; curator inference; PMID:17291483, PMID:23903194); pph-5 (Q9NES8; experimental; PMID:23569206, PMID:26593036); pph-4.2 (Q9XTT8; by similarity); pph-4.1 (Q9XW79; by similarity); lip-1 (V6CIV8; curator inference; PMID:21901106)
- Candida albicans (strain SC5314 / ATCC MYA-2876) (Yeast): SIT4 (Q59KY8); PPG1 (Q5A6B6; experimental; PMID:25326520)
- Dictyostelium discoideum (Social amoeba): spnA (O15743); pppB (O15757); DDB_G0283417 (Q54R42); pho2B (Q54RD6; curator inference; PMID:20493808); DDB_G0282105 (Q54T01); DDB_G0281963 (Q54T76); DDB_G0279461 (Q54WS9); mpl3 (Q54Y32); DDB_G0273199 (Q556Y8); ssu72 (Q558Z3); DDB_G0271350 (Q55BI8); mpl1 (Q55CS7); mpl2 (Q55CS8); DDB_G0269404 (Q55E39); canA (Q7YSW8; experimental; PMID:10608845, PMID:11352578, PMID:8681950, PMID:9765812); pteN (Q8T9S7; physiological direction left-to-right; by similarity); ppp6c (Q9U9A3); fcpA (Q9XYL0); pho2a (Q9XZE5); ppp4c (Q9Y0B7)
- Drosophila melanogaster (Fruit fly): CG34183 (A8DYY5); hzg (M9PFN0; experimental; PMID:31491385); Pgam5 (O46084; experimental; PMID:19590015); Pp4-19C (O76932); PpY-55A (P11612); Pp1-87B (P12982; experimental; PMID:18412953); mts (P23696; experimental; PMID:32966759, PMID:37995689); rdgC (P40421); CanA1 (P48456; by similarity); Pp1alpha-96A (P48461); flw (P48462; experimental; PMID:18412953); Pp1-13C (Q05547); PpV (Q27884); Pp2B-14D (Q27889); ssh (Q6NN85); CG10417 (Q7K4Q5); PTPMT1 (Q86BN8); fig (Q9VAH4); Phlpp (Q9VJ07); Dd (Q9VRG7); Mkp3 (Q9VVW5; experimental; PMID:11742539, PMID:15033693); MKP-4 (Q9VWF4; experimental; PMID:18456458); CanA-14F (Q9VXF1); Ublcp1 (Q9XZ16; by similarity)
- Escherichia coli (strain K12): pphA (P55798); pphB (P55799); pphC (P76395; experimental; PMID:29967116)
- Gallus gallus (Chicken): DUSP29 (P0C597; by similarity); PPP2CA (P48463; by similarity); PPP1CB (P62207; experimental; PMID:1336455); CTDSPL2 (Q5F3Z7; physiological direction left-to-right; by similarity); UBLCP1 (Q5ZJJ8; by similarity); SSU72 (Q5ZJQ7); NFI1 (Q9PTJ6); DUSP4 (Q9PW71; by similarity); EYA1 (Q9YHA0; by similarity)
- Homo sapiens (Human): SSU72L1 (A0A1W2PQ27; by similarity); SSU72L5 (A0A1W2PQ64; by similarity); SSU72L4 (A0A1W2PQC6; by similarity); SSU72L2 (A0A1W2PQD8; by similarity); SSU72L3 (A0A1W2PQJ5; by similarity); SSU72L6 (A0A1W2PR75; by similarity); CDC14C (A4D256); PPP6C (O00743; experimental; PMID:29053956, PMID:32474700); CTDSP2 (O14595); PPEF1 (O14829; physiological direction left-to-right; experimental; PMID:28051100, PMID:9430683); PPEF2 (O14830); CTDSPL (O15194); PPM1D (O15297); PPM1G (O15355; physiological direction left-to-right; by sequence model); PHLPP1 (O60346; physiological direction left-to-right; experimental; PMID:15808505, PMID:24892992); CDC14B (O60729; experimental; PMID:12134069); PPM1B (O75688); DUSP14 (O95147; experimental; PMID:24403530); EPM2A (O95278; curator inference; PMID:11001928); CTDNEP1 (O95476); PPP3CB (P16298; experimental; PMID:19154138, PMID:25720963, PMID:26794871, PMID:32753672); DUSP1 (P28562; by similarity); PPM1A (P35813; by sequence model); PPP1CC (P36873; experimental; PMID:15280359, PMID:35768504, PMID:35831509); PPP3CC (P48454; experimental; PMID:19154138); PPM1F (P49593); DUSP3 (P51452); PPP5C (P53041; physiological direction left-to-right; experimental; PMID:14734805, PMID:14764652, PMID:15546861, PMID:16790549, PMID:19176521, PMID:23102700, PMID:30699359); PTEN (P60484; physiological direction left-to-right; experimental; PMID:9256433); PPP4C (P60510; experimental; PMID:18347064, PMID:18614045, PMID:18758438, PMID:20154705); PPP1CA (P62136; experimental; PMID:26083323, PMID:28216226, PMID:31677974, PMID:33264625, PMID:35768504, PMID:35830882, PMID:35831509, PMID:36175670, PMID:39603239, PMID:39603240); PPP1CB (P62140; experimental; PMID:35768504, PMID:35831509, PMID:36175670); PPP2CB (P62714; physiological direction left-to-right; curator inference; PMID:10318862); PPP2CA (P67775; experimental; PMID:1848668, PMID:33243860, PMID:34004147); CTDSPL2 (Q05D32; physiological direction left-to-right; experimental; PMID:28851713); PPP3CA (Q08209; experimental; PMID:15671020, PMID:18838687, PMID:19154138, PMID:23468591, PMID:26248042, PMID:30718414); DUSP4 (Q13115; experimental; PMID:7535768); DUSP8 (Q13202); CDKN3 (Q16667; physiological direction left-to-right; experimental; PMID:8127873); DUSP5 (Q16690; experimental; PMID:7961985); DUSP6 (Q16828; experimental; PMID:8670865); DUSP7 (Q16829; experimental; PMID:9788880); DUSP28 (Q4G0W2); PPM1J (Q5JR12); PPM1L (Q5SGD2); DUSP29 (Q68J44; experimental; PMID:17498703); DUSP13A (Q6B8I1; curator inference; PMID:15252030); PHLPP2 (Q6ZVD8; physiological direction left-to-right; experimental; PMID:17386267, PMID:24892992); SSH2 (Q76I76); RPAP2 (Q8IXW5; experimental; PMID:30118681); PPM1K (Q8N3J5; physiological direction left-to-right; experimental; PMID:17336929, PMID:22291014, PMID:29779826, PMID:17374715); PPM1N (Q8N819); DUSP18 (Q8NEJ0; experimental; PMID:12408986, PMID:12591617); PPTC7 (Q8NI37; by sequence model); SSH3 (Q8TE77); DUSP19 (Q8WTR2; physiological direction left-to-right; experimental; PMID:12479873); PTPMT1 (Q8WUK0; physiological direction left-to-right; by similarity); UBLCP1 (Q8WVY7; experimental; PMID:15883030, PMID:21949367, PMID:28539385); PPM1E (Q8WY54); SSH1 (Q8WYL5; experimental; PMID:11832213); FIG4 (Q92562; physiological direction left-to-right; experimental; PMID:33098764); PDXP (Q96GD0; physiological direction left-to-right; experimental; PMID:15580268); PGAM5 (Q96HS1; experimental; PMID:19590015); PPM1M (Q96MI6; by sequence model); EYA1 (Q99502; experimental; PMID:19234442); DUSP9 (Q99956); CPPED1 (Q9BRF8; experimental; PMID:23799035); DUSP26 (Q9BV47); DUSP23 (Q9BVJ7); DUSP16 (Q9BY84); CTDSP1 (Q9GZU7; experimental; PMID:12721286, PMID:17157258); ILKAP (Q9H0C8); DUSP15 (Q9H1R2); DUSP21 (Q9H596; by similarity); SSU72 (Q9NP77; experimental; PMID:20861839, PMID:23070812); DUSP22 (Q9NRW4; experimental; PMID:38225265); DUSP13B (Q9UII6; by similarity); PPM1H (Q9ULR3); CDC14A (Q9UNH5); DUSP12 (Q9UNI6; by similarity); CTDP1 (Q9Y5B0); DUSP10 (Q9Y6W6; experimental; PMID:16806267, PMID:22375048)
- Mus musculus (Mouse): Pten (O08586; physiological direction left-to-right; by similarity); Dusp8 (O09112); Ppef2 (O35385); Ppef1 (O35655; physiological direction left-to-right; by similarity); Dusp1 (P28563; experimental; PMID:8221888, PMID:8355678); Ppm1b (P36993); Ppp3cb (P48453; by similarity); Ppp3cc (P48455; by similarity); Ppm1a (P49443); Ctdspl (P58465); Ctdsp1 (P58466); Pdxp (P60487; physiological direction left-to-right; experimental; PMID:24338473); Ppp1ca (P62137; by similarity); Ppp1cb (P62141; by similarity); Ppp2cb (P62715; physiological direction left-to-right; by similarity); Ppp1cc (P63087; by similarity); Ppp3ca (P63328; experimental; PMID:26794871, PMID:7791792); Ppp2ca (P63330; physiological direction left-to-right; experimental; PMID:28465465); Ppp4c (P97470; by similarity); Eya1 (P97767; experimental; PMID:14628052); Ppm1j (Q149T7); Ctdnep1 (Q3TP92); Ppm1h (Q3UYC0); Ssh2 (Q5SW75); Ppp5c (Q60676; physiological direction left-to-right; experimental; PMID:21994940); Ppm1g (Q61074; physiological direction left-to-right; by sequence model); Ptpmt1 (Q66GT5; physiological direction left-to-right; by similarity); Dusp13a (Q6B8I0; by similarity); Cdc14a (Q6GQT0); Dusp23 (Q6NT99; experimental; PMID:15281913); Pptc7 (Q6NVE9; by sequence model); Cdc14b (Q6PFY9); Ssh1 (Q76I79; physiological direction left-to-right; experimental; PMID:14531860); Ctdp1 (Q7TSG2); Ppm1e (Q80TL0); Cdkn3 (Q810P3); Cpped1 (Q8BFS6); Dusp4 (Q8BFV3; by similarity); Ctdspl2 (Q8BG15; physiological direction left-to-right; experimental; PMID:38886174); Ppm1n (Q8BGL1); Ublcp1 (Q8BGR9; by similarity); Ppm1l (Q8BHN0); Dusp29 (Q8BK84; by similarity); Dusp28 (Q8BTR5); Ppm1m (Q8BU27; by sequence model); Ctdsp2 (Q8BX07); Pgam5 (Q8BX10; by similarity); Phlpp2 (Q8BXA7; physiological direction left-to-right; by similarity); Ppm1k (Q8BXN7; physiological direction left-to-right; experimental; PMID:19411760); Ppm1f (Q8CGA0); Phlpp1 (Q8CHE4; physiological direction left-to-right; by similarity); Ssh3 (Q8K330); Dusp19 (Q8K4T5; physiological direction left-to-right; by similarity); Ilkap (Q8R0F6); Dusp15 (Q8R4V2); Rpap2 (Q8VC34; curator inference; PMID:35975910); Dusp18 (Q8VE01; experimental; PMID:18385140); Fig4 (Q91WF7; physiological direction left-to-right; by similarity); Dusp7 (Q91Z46; experimental; PMID:27783954); Dusp22 (Q99N11; by similarity); Ppp6c (Q9CQR6; experimental; PMID:32474700); Ssu72 (Q9CY97); Dusp12 (Q9D0T2; by similarity); Dusp26 (Q9D700); Dusp3 (Q9D7X3); Dusp21 (Q9D9D8; experimental; PMID:18385140); Dusp6 (Q9DBB1); Dusp10 (Q9ESS0; by similarity); Dusp14 (Q9JLY7); Dusp13b (Q9QYJ7; experimental; PMID:10585869); Ppm1d (Q9QZ67); Epm2a (Q9WUA5)
- Mycobacterium tuberculosis (strain ATCC 25618 / H37Rv): ptpB (I6WXK4; physiological direction left-to-right; experimental; PMID:17584180); serB2 (O53289; experimental; PMID:26984196); pstP (P9WHW5; experimental; PMID:12950916, PMID:14575702, PMID:15967413); Rv1364c (P9WLZ7; experimental; PMID:19700407, PMID:30642988)
- Oryctolagus cuniculus (Rabbit): PPP4C (P11084); PPP2CB (P11611; physiological direction left-to-right; by similarity); PPM1A (P35814); PPP5C (P55739; physiological direction left-to-right; experimental; PMID:9000529); PPP1CA (P62139; by similarity); PPP1CB (P62143; experimental; PMID:1336456); PPP2CA (P67777; by similarity)
- Oryza sativa subsp. japonica (Rice): Os02g0599200 (A3A8Q4); Os02g0606900 (A3A8W2); Os02g0607500 (A3A8W6); Os05g0111800 (A3AZ89); PP2A4 (A3C4N5); Os11g0586001 (A3CCP9); Os03g0268000 (P48489); Os07g0516100 (Q0D629); Os07g0507000 (Q0D673); PP2A1 (Q0DBD3); Os06g0526800 (Q0DBU3); Os02g0599700 (Q0DZT4); PP2A3 (Q0E2S4); PP2C68 (Q0J2L7); Os09g0314400 (Q0J2R1); Os04g0609600 (Q0JAA0); Os01g0618200 (Q0JL75); PP2C06 (Q0JLP9; curator inference); Os01g0513100 (Q0JMD4); PP2A2 (Q10BT5); Os03g0301700 (Q10MN6); Os03g0292100 (Q10MX1); Os03g0275100 (Q10NB9); BIPP2C1 (Q10QL5); Os03g0137200 (Q10S32); BSL2 (Q2QM47); Os12g0580900 (Q2QN36); Os12g0198200 (Q2QWE3); Os11g0417400 (Q2R637); Os11g0109000 (Q2RBJ6); Os10g0370000 (Q339D2); Os11g0242200 (Q53Q11); Os01g0541900 (Q5JJY4); Os01g0552300 (Q5JKN1); Os01g0846300 (Q5N9N2); Os06g0179700 (Q5SMK6); Os01g0656200 (Q5SN75); Os06g0698300 (Q5Z6F5); Os06g0717800 (Q5Z8P0); BSL1 (Q60EX6); Os06g0526700 (Q652Z7); Os09g0558000 (Q653S3); Os05g0457200 (Q65XG6); PP2C51 (Q65XK7; experimental; PMID:28000033); Os09g0459600 (Q67J17); Os06g0651600 (Q67UP9); Os02g0149800 (Q67UX7); Os02g0799000 (Q69QZ0); Os06g0597200 (Q69VD9); Os05g0134200 (Q6AUQ4); Os05g0134300 (Q6AVZ9); PP2C13 (Q6EN45); Os02g0180000 (Q6ETK3); Os02g0633900 (Q6H7J3); Os02g0633700 (Q6H7J4); Os02g0599150 (Q6K1U0); Os02g0599150 (Q6K1U4); Os02g0600000 (Q6K5I0); Os02g0471500 (Q6K6N7); Os05g0358500 (Q6L482); PP2C53 (Q6L4R7; experimental; PMID:26491145); Os05g0587100 (Q6L5C4); PP2C50 (Q6L5H6; experimental; PMID:28827170); Os02g0567200 (Q6YTI2); Os02g0224100 (Q6Z8B9); Os02g0690500 (Q6ZGY0); Os02g0685600 (Q6ZHC8); Os08g0500300 (Q6ZKL8); Os10g0544900 (Q7XCJ7); Os07g0114000 (Q7XHN8); Os04g0167900 (Q7XP01); Os04g0452000 (Q7XQU7); Os04g0659500 (Q7XR06); Os04g0449400 (Q7XTC7; by sequence model); Os04g0500900 (Q7XU84); Os04g0584300 (Q7XUC5); Os04g0403701 (Q7XVF9); Os04g0321800 (Q7XW27); Os03g0832400 (Q7Y138); PP2C30 (Q84JI0; curator inference); XB15 (Q84T94); Os03g0207400 (Q8H063); Os07g0646100 (Q8H2T0); Os07g0566200 (Q8H4S6); Os01g0164600 (Q942P9); BIPP2C2 (Q94H98); Os01g0295700 (Q9FYN7)
- Pisum sativum (Garden pea) (Lathyrus oleraceus): FYPP (Q8LSN3; physiological direction left-to-right; experimental; PMID:12468726)
- Plasmodium berghei (strain Anka): UIS2 (A0A509AQ20; experimental; PMID:26735921)
- Plasmodium falciparum (isolate 3D7): YVH1 (O77334; physiological direction left-to-right; experimental; PMID:14698441)
- Rattus norvegicus (Rat): Ppm1k (A6K136; physiological direction left-to-right; experimental; PMID:29779826); Cdkn3 (B2RZ50); Dusp15 (B4F7B7); Ppm1g (F1LNI5; physiological direction left-to-right; by sequence model); Dusp5 (O54838; by similarity); Pten (O54857; physiological direction left-to-right; by similarity); Ptpmt1 (P0C089; physiological direction left-to-right; curator inference; PMID:16039589); Dusp29 (P0C595; by similarity); Ppm1a (P20650); Ppp3cb (P20651; by similarity); Ppm1b (P35815); Ppp5c (P53042; physiological direction left-to-right; experimental; PMID:11523989, PMID:11969423); Ppp1ca (P62138; by similarity); Ppp1cb (P62142; by similarity); Ppp2cb (P62716; physiological direction left-to-right; by similarity); Ppp1cc (P63088; by similarity); Ppp3ca (P63329; experimental; PMID:1322410, PMID:24018048); Ppp2ca (P63331; by similarity); Ctdnep1 (Q3B7T6); Ppef1 (Q3SWT6; physiological direction left-to-right; by similarity); Ssu72 (Q4KLK9); Pgam5 (Q562B5; by similarity); Ppp4c (Q5BJ92; by similarity); Dusp26 (Q5FVI9); Ublcp1 (Q5FWT7; by similarity); Rpap2 (Q5I0E6; by similarity); Ppm1h (Q5M821); Ctdspl2 (Q5XIK8; physiological direction left-to-right; by similarity); Ssh3 (Q5XIS1); Dusp4 (Q62767; by similarity); Dusp7 (Q63340; by similarity); Ppm1j (Q641Y6); Dusp6 (Q64346); Ppp6c (Q64620; by similarity); Dusp1 (Q64623; by similarity); Cpped1 (Q66H71); Dusp18 (Q6AXW7; by similarity); Ppm1e (Q80Z30); Pdxp (Q8VD52; physiological direction left-to-right; by similarity); Epm2a (Q91XQ2); Dusp12 (Q9JIM4; experimental; PMID:10913113); Phlpp1 (Q9WTR8; physiological direction left-to-right; by similarity); Ppm1f (Q9WVR7); Ilkap (Q9Z1Z6)
- Saccharomyces cerevisiae (strain ATCC 204508 / S288c) (Baker's yeast): CMP2 (P14747); SIT4 (P20604); CNA1 (P23287); PPH21 (P23594); PPH22 (P23595); PTC6 (P25646; experimental; PMID:17002782); PPZ1 (P26570); PPH3 (P32345); GLC7 (P32598); PPG1 (P32838); PPQ1 (P32945); PPZ2 (P33329); PTC3 (P34221; physiological direction left-to-right; by sequence model); PTC1 (P35182; physiological direction left-to-right; experimental; PMID:8395005, PMID:8196609); PTC4 (P38089); PPS1 (P38148); NEM1 (P38757; experimental; PMID:15889145); PTC7 (P38797; experimental; PMID:23940037, PMID:28076776); PTC2 (P39966; physiological direction left-to-right; curator inference; PMID:9528768); RTR1 (P40084); PPT1 (P53043; physiological direction left-to-right; curator inference; PMID:16407978, PMID:16442612); SSU72 (P53538); FCP1 (Q03254); RTR2 (Q12378)
- Schizosaccharomyces pombe (strain 972 / ATCC 24843) (Fission yeast): ptc4 (O14156); SPAC10F6.17c (O14189); SPAC23A1.16c (O42853); ssu72 (O42868); ppt1 (O43049; physiological direction left-to-right; by similarity); nem1 (O59718); SPBC26H8.05c (O74789); dis2 (P13681); ppa1 (P23635); ppa2 (P23636); sds21 (P23880); ppe1 (P36614); ptc1 (P40371; curator inference; PMID:8196617, PMID:9790950); pzh1 (P78968); ptc2 (Q09172; physiological direction left-to-right; curator inference; PMID:9790950); ptc3 (Q09173; physiological direction left-to-right; curator inference; PMID:9790950); SPAC22H10.04 (Q10298); ppb1 (Q12705); fcp1 (Q9P376; experimental; PMID:11934898)
- Streptococcus pneumoniae: phpP (Q8KY51; experimental; PMID:15720398)
- Streptococcus pneumoniae serotype 2 (strain D39 / NCTC 7466): phpP (Q04J42; experimental; PMID:22431591)
- Variola virus (isolate Human/India/Ind3/1967) (VARV) (Smallpox virus): OPG106 (P0DOQ5; experimental; PMID:16793284, PMID:17505108)
- Xenopus laevis (African clawed frog): ppp1cc-a (P36874; experimental; PMID:17448463); dusp29 (Q4KL92; by similarity); pgam5 (Q5FWM4); ublcp1 (Q641F1; by similarity); dusp22 (Q6GQJ8); ppp1cb (Q6GQL2); pptc7 (Q6GR25; by sequence model); ppm1k (Q6ING9); ppp4c (Q6IP91); ssh (Q6IVY4); ssu72 (Q6NRQ7); ppp1cc-b (Q7SZ10); ctdnep1 (Q8JIL9); dusp1-b (Q90W58; by similarity); dusp1-a (Q91790; experimental; PMID:11854404, PMID:7593328); pten (Q9PUT6; physiological direction left-to-right; by similarity)
- Acetabularia peniculus (Green alga) (Polyphysa peniculus): (P48480); (P48481); (P48577)
- Anolis carolinensis (Green anole) (American chameleon): DUSP29 (P0C598; by similarity)
- Aspergillus fumigatus (strain ATCC MYA-4609 / CBS 101355 / FGSC A1100 / Af293) (Neosartorya fumigata): ssu72 (Q4WHY5); ptcB (Q4WTH5; physiological direction left-to-right; by sequence model); cnaA (Q4WUR1)
- Aspergillus fumigatus (strain CBS 144.89 / FGSC A1163 / CEA10) (Neosartorya fumigata): ppzA (B0XUR7; physiological direction left-to-right; curator inference; PMID:25943523)
- Aspergillus nidulans (strain FGSC A4 / ATCC 38163 / CBS 112.46 / NRRL 194 / M139) (Emericella nidulans): bimG (P20654); cnaA (P48457); pphA (Q9HFQ2)
- Aspergillus oryzae (strain ATCC 42149 / RIB 40) (Yellow koji mold): ppt1 (Q2U919; physiological direction left-to-right; curator inference; PMID:17475320); ssu72 (Q2UPU5)
- Bacillus subtilis (strain 168): prpC (O34779); spoIIE (P37475)
- Blumeria hordei (Barley powdery mildew) (Blumeria graminis f. sp. hordei): PP2A-2 (Q8X178)
- Brassica napus (Rape): (P23777); (P23778)
- Brassica oleracea (Wild cabbage): PP1 (P48487)
- Caenorhabditis briggsae: pph-4.1 (A8XE00; by similarity); cnep-1 (Q61C05); pgam-5 (Q61CA3; by similarity); gsp-1 (Q61JR3; by similarity); gsp-2 (Q627N3; by similarity)
- Callorhinchus milii (Ghost shark): dusp29 (P0C5A2; by similarity)
- Candida glabrata (strain ATCC 2001 / BCRC 20586 / JCM 3761 / NBRC 0622 / NRRL Y-65 / CBS 138) (Yeast) (Nakaseomyces glabratus): PPH3 (Q6FM81); SSU72 (Q6FMU7)
- Candidozyma auris (Yeast) (Candida auris): CNA1 (A0AB36VXQ9; by similarity)
- Canis lupus familiaris (Dog) (Canis familiaris): PTEN (P60483; physiological direction left-to-right; by similarity); EPM2A (Q1M199); PPP1CC (Q8MJ46); PPP1CB (Q8MJ47; by similarity); PPP1CA (Q8WMS6; by similarity)
- Chaetomium globosum (strain ATCC 6205 / CBS 148.51 / DSM 1962 / NBRC 6347 / NRRL 1970) (Soil fungus): SSU72 (Q2HFZ9)
- Chicken anemia virus (isolate Australia/CAU269-7/2000) (CAV): VP2 (Q9IZU7)
- Chicken anemia virus (isolate Germany Cuxhaven-1) (CAV): VP2 (P69484)
- Chicken anemia virus (isolate Japan 82-2) (CAV): VP2 (P54093)
- Chicken anemia virus (isolate USA 26p4) (CAV): VP2 (P54092)
- Chicken anemia virus (isolate USA CIA-1) (CAV): VP2 (P69485)
- Chlamydomonas moewusii (Chlamydomonas eugametos): VH-PTP13 (Q39491)
- Cryptococcus deneoformans (strain B-3501A) (Cryptococcus neoformans var. neoformans serotype D): SSU72 (P0CR77)
- Cryptococcus deneoformans (strain JEC21 / ATCC MYA-565) (Cryptococcus neoformans var. neoformans serotype D): SSU72 (P0CR76)
- Cryptococcus neoformans (strain H99 / ATCC 208821 / CBS 10515 / FGSC 9487) (Cryptococcus neoformans var. grubii serotype A): CNA1 (O42773)
- Danio rerio (Zebrafish) (Brachydanio rerio): cdc14ab (A0A0R4IVA4; by similarity); ptpmt1 (A1L293; physiological direction left-to-right; by similarity); ppp4ca (A8WGP3); ppp4cb (A9JRC7); rpap2 (B0UYH6; by similarity); ppm1h (Q05AL2); dusp22a (Q1LWL2); dusp29 (Q29RA3; by similarity); pgam5 (Q502L2); dusp22b (Q566R7); ctdnep1a (Q5U395); pptc7 (Q5U3N5; by sequence model); ctdnep1b (Q5U3T3); cpped1 (Q5U3W0); ublcp1 (Q6DI37; by similarity); ssu72 (Q6PC19)
- Debaryomyces hansenii (strain ATCC 36239 / CBS 767 / BCRC 21394 / JCM 1990 / NBRC 0083 / IGC 2968) (Yeast) (Torulaspora hansenii): SSU72 (Q6BYP7)
- Drosophila ananassae (Fruit fly): Pgam5 (B3MR30); fig (B3MTI8)
- Drosophila erecta (Fruit fly): fig (B3P5D3); Pgam5 (B3P9N0)
- Drosophila grimshawi (Hawaiian fruit fly) (Idiomyia grimshawi): Pgam5 (B4JMM7); fig (B4JYN1)
- Drosophila mojavensis (Fruit fly): fig (B4K616); Pgam5 (B4L6S9)
- Drosophila persimilis (Fruit fly): fig (B4G653); Pgam5 (B4GXS1)
- Drosophila pseudoobscura pseudoobscura (Fruit fly): fig (Q29AP0); Pgam5 (Q29HG0); l(1)G0269 (Q29I63)
- Drosophila sechellia (Fruit fly): fig (B4HZE7); Pgam5 (B4I9J6)
- Drosophila simulans (Fruit fly): fig (B4R089); Pgam5 (B4R313)
- Drosophila virilis (Fruit fly): fig (B4M5T5); Pgam5 (B4M7S0)
- Drosophila willistoni (Fruit fly): fig (B4NBL6); Pgam5 (B4NE96)
- Drosophila yakuba (Fruit fly): fig (B4PPK3); Pgam5 (B4PY69)
- Encephalitozoon cuniculi (strain GB-M1) (Microsporidian parasite): ECU05_0440 (Q8SRZ0); FCP1 (Q8SV03)
- Enterococcus faecalis (strain ATCC 700802 / V583): ireP (Q82ZE0; by sequence model)
- Equus caballus (Horse): DUSP29 (P0C592; by similarity)
- Eremothecium gossypii (strain ATCC 10895 / CBS 109.51 / FGSC 9923 / NRRL Y-1056) (Yeast) (Ashbya gossypii): PPH3 (Q74ZR2); SSU72 (Q75E60)
- Escherichia phage lambda (Bacteriophage lambda): (P03772)
- Fowlpox virus (strain NVSL) (FPV): FPV138 (Q9J592)
- Gasterosteus aculeatus (Three-spined stickleback): dusp29 (P0C5A0; by similarity)
- Gibberella zeae (strain ATCC MYA-4620 / CBS 123657 / FGSC 9075 / NRRL 31084 / PH-1) (Wheat head blight fungus) (Fusarium graminearum): SSU72 (Q4IPC8)
- Helianthus annuus (Common sunflower): (P48579)
- Hevea brasiliensis (Para rubber tree) (Siphonia brasiliensis): PP2A (Q9ZSE4)
- Kluyveromyces lactis (strain ATCC 8585 / CBS 2359 / DSM 70799 / NBRC 1267 / NRRL Y-1140 / WM37) (Yeast) (Candida sphaerica): PPH3 (Q6CNT6); SSU72 (Q6CQ61)
- Leishmania chagasi: (P36982)
- Listeria innocua serovar 6a (strain ATCC BAA-680 / CLIP 11262): stp (Q92AI7)
- Listeria monocytogenes serotype 4b (strain F2365): stp (Q71YJ5)
- Listeria monocytogenes serovar 1/2a (strain ATCC BAA-679 / EGD-e): stp (Q8Y678)
- Listeria welshimeri serovar 6b (strain ATCC 35897 / DSM 20650 / CCUG 15529 / CIP 8149 / NCTC 11857 / SLCC 5334 / V8): stp (A0AJS6)
- Macaca fascicularis (Crab-eating macaque) (Cynomolgus monkey): PPM1G (Q4R4V2; physiological direction left-to-right; by sequence model)
- Medicago sativa (Alfalfa): PP2A (Q06009)
- Medicago sativa subsp. varia (Alfalfa) (Medicago varia): PP1 (P48488)
- Monkeypox virus (MPXV): OPG106 (A0A7H0DN78; by similarity)
- Monodelphis domestica (Gray short-tailed opossum): DUSP29 (P0C593; by similarity)
- Mycobacterium tuberculosis (strain CDC 1551 / Oshkosh): pstP (P9WHW4; by similarity); MT1410 (P9WLZ6; by similarity)
- Mycoplasmoides genitalium (strain ATCC 33530 / DSM 19775 / NCTC 10195 / G37) (Mycoplasma genitalium): MG108 (P47354)
- Mycoplasmoides pneumoniae (strain ATCC 29342 / M129 / Subtype 1) (Mycoplasma pneumoniae): MPN_247 (P75525)
- Myxoma virus (strain Lausanne) (MYXV): m069L (Q85297)
- Neurospora crassa (strain ATCC 24698 / 74-OR23-1A / CBS 708.71 / DSM 1257 / FGSC 987): pph-1 (P48580); cna-1 (Q05681); ssu-72 (Q7SFY0); pph-3 (Q9UW86)
- Nicotiana tabacum (Common tobacco): NPP1 (O04856); NPP2 (O04857); NPP3 (O04858); NPP5 (O04860); (Q9XGH7)
- Oryza sativa subsp. indica (Rice): PP2A3 (A2X2G3); PP2A2 (A2XN40); OsI_18345 (A2Y040); PP2A1 (A2YEB4); PP2A4 (P0C5D7); BIPP2C2 (Q5MFV5); BIPP2C1 (Q6J2K6)
- Oryzias latipes (Japanese rice fish) (Japanese killifish): dusp29 (P0C5A1; by similarity)
- Pan troglodytes (Chimpanzee): DUSP29 (P0C594; by similarity)
- Paramecium tetraurelia: GSPATT00030171001 (A0BLX0); GSPATT00031056001 (A0BQL0); Ppx3 (A0C1E4); Ppx4 (A0CCD2); Ppn2 (A0CNL9); GSPATT00010582001 (A0CUB5); Ppx2 (A0DJ90); GSPATT00019634001 (A0DSB3); GSPATT00020181001 (A0DTY1); Ppn1 (P48726); GSPATT00029903001 (P49444; by sequence model); Ppx1 (P49576); Ppn3 (Q6BFF6)
- Phaseolus vulgaris (Kidney bean) (French bean): (P48490)
- Pongo abelii (Sumatran orangutan) (Pongo pygmaeus abelii): UBLCP1 (Q5R4C4; by similarity); PPM1K (Q5R522; physiological direction left-to-right; by similarity); DUSP26 (Q5R6H6); PPP4C (Q5R6K8; by similarity); PPP1CB (Q5R740; by similarity); DUSP18 (Q5R8X2; by similarity); RPAP2 (Q5RA37; by similarity); CPPED1 (Q5RCR9); DUSP3 (Q5RD73)
- Priestia megaterium (Bacillus megaterium): spoIIE (P49600)
- Pseudomonas aeruginosa (strain ATCC 15692 / DSM 22644 / CIP 104116 / JCM 14847 / LMG 12228 / 1C / PRS 101 / PAO1): tpbA (Q9HXC7; by similarity)
- Pseudomonas aeruginosa (strain UCBPP-PA14): tpbA (A0A0H2ZFK2; physiological direction left-to-right; curator inference; PMID:20946878)
- Raccoon poxvirus (RCN): OPG106 (P80994; by similarity)
- Salmonella typhimurium (strain LT2 / SGSC1412 / ATCC 700720): pphB (Q8ZMH3); pphA (Q8ZNY9)
- Solanum lycopersicum (Tomato) (Lycopersicon esculentum): PP5 (Q84K11)
- Streptococcus pneumoniae (strain ATCC BAA-255 / R6): phpP (Q8DNR9)
- Streptococcus pyogenes serotype M6 (strain ATCC BAA-946 / MGAS10394): M6_Spy1382 (Q5XAP6)
- Sus scrofa (Pig): DUSP29 (P0C596; by similarity); PPP2CB (P11493; physiological direction left-to-right; by similarity); PPP1CB (P61292; by similarity); PPP2CA (P67776; by similarity); CDKN3 (Q9MYN5)
- Symphalangus syndactylus (Siamang) (Hylobates syndactylus): CDC14C (A6N3Q4)
- Takifugu rubripes (Japanese pufferfish) (Fugu rubripes): Dusp29 (P0C599; by similarity)
- Tetraodon nigroviridis (Spotted green pufferfish) (Chelonodon nigroviridis): dusp29 (Q4RQD3; by similarity)
- Trichoderma reesei (strain QM6a) (Filamentous fungus) (Hypocrea jecorina): PTC2 (G0RT93; physiological direction left-to-right; by sequence model)
- Trypanosoma brucei brucei: (P23733); (P23734)
- Trypanosoma brucei brucei (strain 927/4 GUTat10.1): PPT1 (Q388N2; physiological direction left-to-right; curator inference; PMID:11290414)
- Vaccinia virus (strain Copenhagen) (VACV): OPG106 (P20495; by similarity)
- Vaccinia virus (strain Western Reserve) (VACV) (Vaccinia virus (strain WR)): OPG106 (P07239)
- Variola virus: H1L (P0DOQ6)
- Verticillium dahliae (strain VdLs.17 / ATCC MYA-4575 / FGSC 10137) (Verticillium wilt): PTC3 (G2WR33; by sequence model)
- Xenopus tropicalis (Western clawed frog) (Silurana tropicalis): dusp29 (A4IHU7; by similarity); ppm1h (Q28DF4); ublcp1 (Q28EX9; by similarity); cpped1 (Q28FE0); ctdnep1 (Q28HW9); ppp1cb (Q5I085); dusp22 (Q5XHB2); ctdspl2 (Q66KM5; physiological direction left-to-right; by similarity); pgam5 (Q6GL33); ppp1cc (Q6NVU2); ppp4c (Q6P861)
- Yarrowia lipolytica (strain CLIB 122 / E 150) (Yeast) (Candida lipolytica): SSU72 (Q6C195)
- Zea mays (Maize): PP1 (P22198)

Literature: PMID:13638262, PMID:2993239, PMID:12149434, PMID:6092084, PMID:11934898, PMID:23799035, PMID:15883030, PMID:6301824

Enzyme classification: EC 3.1.3.16, protein-serine/threonine phosphatase
Gene Ontology function: GO:0004722 protein serine/threonine phosphatase activity
Cross-references: EcoCyc 3.1.3.16-RXN; MetaCyc 3.1.3.16-RXN; KEGG R00164
Rhea entry RHEA:20629.
